Candidate Homo sapiens genes, from OCR of the figure and alias matching: ZDHHC5, EZH2, INCENP, SDHB, SOX2, PC

Caption: Mechanisms of ZDHHC5 in cancer. A. ZDHHC5 promotes FAK activation by mediating its S-palmitoylation, which facilitates FAK’s membrane localization. This triggers downstream signaling cascades that induce epithelial-mesenchymal transition, enhance GBM cell proliferation and invasion, and drive tumor growth. B. ZDHHC5 palmitoylates EZH2, stabilizing it and enhancing its activity by inhibiting phosphorylation-dependent degradation. This leads to increased H3K27me3 modification, which epigenetically silences differentiation genes while promoting stemness genes like SOX2, thereby sustaining the self-renewal and tumorigenicity of glioma stem cells. C. It is speculated thatZDHHC5 mediates S-palmitoylation of INCENP, which stabilizes INCENP and promotes its integration into the Chromosomal Passenger Complex (CPC). This enhances self-renewal and tumorigenic capacity of LUAD stem cells. D. The palmitoyltransferase activity of ZDHHC5 is critically required for the survival and proliferation of diverse NSCLC cells, but not for normal bronchial epithelial cells, indicating a selective therapeutic window. ZDHHC5 promotes tumorigenesis by palmitoylating key substrate(s) that remain to be validated. E. In TNBC, ZDHHC5 is the primary enzyme that palmitoylates and stabilizes the oncoprotein Flotillin-1. This modification protects Flotillin-1 from ubiquitin-proteasome-mediated degradation. By maintaining Flotillin-1 stability, ZDHHC5 promotes TNBC cell migration, invasion, and metastasis, highlighting its role in driving tumor aggressiveness. F. In colon cancer, ZDHHC5 palmitoylates the epigenetic regulator EZH2. This enhances EZH2-mediated H3K27me3 deposition, which transcriptionally represses the expression of anti-tumor type I interferons (IFN-α/β). This mechanism promotes cancer cell proliferation and migration while suppressing anti-tumor immunity. G. In PDAC, high ZDHHC5 expression correlates with poor patient survival. Mechanistically, disruption of the ZDHHC5 gene leads to the loss of Ras activity and membrane localization, thereby reducing the MAPK pathway in pancreatic cancer cell lines. H. In pancreatic cancer, ZDHHC5 upregulates the palmitoylation of SDHB, which stabilizes the SDHB protein and inhibits its lysosomal degradation. This process enhances succinate dehydrogenase activity, leading to increased production of fumarate.fumarate.The excess fumarate generated by the SDHB palmitoylation cycle elevates acetyl-CoA levels in T cells and promotes T cell exhaustion by upregulating the H3K27ac-PD1 axis
Paper: ZDHHC5: a pivotal palmitoyltransferase orchestrating signaling networks – unraveling mechanisms and therapeutic horizons. Yan-Wen Wang, et al. Biomark Res. 2026;14(NA). PMC13307720, F5
Pathway figure: ZDHHC5 in cancer
